MNXR181768: aldehyde dehydrogenase [NAD(P)+]

Reaction: NADH (MNXM10) + (9Z,12Z,15Z)-octadeca-9,12,15-trien-6-ynoic acid (MNXM15099) = cis-9-octadecenal (MNXM737572) + NAD(+) (MNXM8) + H2O (WATER)
Not balanced or not checked.
Compounds:
- NADH (MNXM10; chebi:57945), C21H27N7O14P2, charge -2, SMILES NC(=O)C1=CN([C@@H]2O[C@H](COP(=O)([O-])OP(=O)([O-])OC[C@H]3O[C@@H](N4C=NC5=C4N=CN=C5N)[C@H](O)[C@@H]3O)[C@@H](O)[C@H]2O)C=CC1
- (9Z,12Z,15Z)-octadeca-9,12,15-trien-6-ynoic acid (MNXM15099; chebi:65768), C18H26O2, charge 0, SMILES CC/C=C\C/C=C\C/C=C\CC#CCCCCC(=O)O
- cis-9-octadecenal (MNXM737572; metacycM:CPD-12667), C18H34O, charge 0, SMILES CCCCCCCC/C=C\CCCCCCCC=O
- NAD(+) (MNXM8; chebi:57540), C21H26N7O14P2, charge -1, SMILES NC(=O)C1=CC=C[N+]([C@@H]2O[C@H](COP(=O)([O-])OP(=O)([O-])OC[C@H]3O[C@@H](N4C=NC5=C4N=CN=C5N)[C@H](O)[C@@H]3O)[C@@H](O)[C@H]2O)=C1
- H2O (WATER; mnx:WATER), H2O, charge 0, SMILES [H]O[H]
EC numbers: 1.2.1.5 (aldehyde dehydrogenase [NAD(P)(+)])

The same reaction in each source database:
- ModelSEED rxn36451 (aldehyde dehydrogenase [NAD(P)+]; ALDEHYDE-DEHYDROGENASE-NADORNOP+-RXN.c.metaexp.CPD-12654_CPD-12667_NAD_NADH; ALDH; aldehyde:NAD(P)+ oxidoreductase): H2O + NAD + 9-octadecenal = NADH + 10 H+ + 9,12,15-(Z,Z,Z)-octadecatrien-6-ynoate
